Automatic matches of the figure's words to Homo sapiens gene names (unchecked): MDC1, MALAT1, SLC35A2, UGT1A, UGT1A10, UGT1A8, UGT1A7, UGT1A6, UGT1A4, UGT1A1, UGGT1

Caption: The general scheme of the pathway for the biosynthesis of cyanogenic compounds. The enzymes involved in the synthesis are marked in red, and metabolic pathways from the KEGG database are indicated in blue [25]
Paper: A GC-MS Chemotaxonomic Study on Lipophilic Compounds in the Bark of S. aucuparia subsp. sibirica Trees from the Population Growing in Akademgorodok, Novosibirsk (Russia). Asya R. Vasilieva, et al. Metabolites. 2023 Jun;13(6). PMC10301433, F3
Pathway figure: General scheme of the pathway for the biosynthesis of cyanogenic compounds
